Possible Homo sapiens genes, matched automatically to the figure's text: RBPJ, CELF1, DUSP6, FGF8

Caption: Three intra-pathway feedback loops attenuate each pathway (RA stimulate cyp26a and FGF stimulates dusp6 while Notch represses dlc). In addition, the RA pathway either stimulates (through fgf8) or represses (through dusp6) the FGF pathway, the FGF pathway stimulates the Notch pathway (through dlc), and the Notch pathway represses the RA pathway (through cyp26a). (A) The Celf1 RNA-binding protein attenuates the Notch pathway by limiting the abundance of Rbpj protein through a post-transcriptional control. Notch signalling depends on FGF signalling through Dlc. (B) When the TP MO impairs the repressive interaction between Celf1 and rbpj mRNA, rbpj is overexpressed, which stimulates the Notch pathway. Consequently, the RA pathway is repressed (due to cyp26a overexpression) and the FGF pathway is repressed (due to fgf8 repression). FGF repression does not lead to Notch repression owing to rbpj overexpression, and relieving the repressive interaction between Celf1 protein and rbpj mRNA uncouples the Notch and RA pathways from the FGF pathway.
Paper: A gene regulation network controlled by Celf1 protein–rbpj mRNA interaction in Xenopus somite segmentation. Marie Cibois, et al. Biol Open. 2013 Oct 15;2(10):1078-1083. PMC3798191, Fig. 5
Pathway figure: The relationships between the RA, FGF and Notch pathway in Xenopus PSM
